KCTD20 protein (gene KCTD20, UniProt A7MB65, BMDBP02666)

Organism: Bos taurus
Type: enzyme
General function: Involved in identical protein binding

Associated metabolites
Potassium